Reaction: PMF (MNXM01) [side 1] + D-iditol (MNXM3573) [side 1] = PMF (MNXM01) [side 2] + D-iditol (MNXM3573) [side 2]
Mass and charge balanced. Transport between compartments.
Compounds:
- PMF (MNXM01; mnx:PMF), H, charge 1, SMILES [H+]
- D-iditol (MNXM3573; chebi:17459), C6H14O6, charge 0, SMILES OC[C@@H](O)[C@H](O)[C@@H](O)[C@H](O)CO

The same reaction in each source database:
- ModelSEED: H+ [outside] + D-Iditol [outside] = H+ [inside] + D-Iditol [inside]

Names: TRANS-RXNAVI-26524.ce.brachyexp.CPD-357_CPD-357

Source identifiers: ModelSEED rxn29580
MetaNetX MNXR178867
